Receptor: Notch1
Organism: Mus musculus
Protein name: Neurogenic locus notch homolog protein 1

Ligands in cell-cell communication lists:
- Dll1 (Delta-like protein 1): listed by Baccin 2020, Cain 2020, CellChatDB v2, CellTalkDB, ConnectomeDB2025, Ding 2016, LIANA mouse consensus, NicheNet v1, OmniPath ligrecextra, Skelly 2018, Yuzwa 2016; NOTCH signalling; cell-cell contact; stimulation; membrane ligand; curators' verdict: correct; PMID 22353464, 30289388, 19144989, 11006133, 32820046, 9819428, 1006133, 98194281, 21685328, 17537801, 16140393
- Dll4 (Delta-like protein 4): listed by Baccin 2020, Cain 2020, CellChatDB v2, CellTalkDB, ConnectomeDB2025, Ding 2016, LIANA mouse consensus, NicheNet v1, OmniPath ligrecextra, Skelly 2018, Yuzwa 2016; NOTCH signalling; cell-cell contact; stimulation; membrane ligand; curators' verdict: correct; PMID 22353464, 25700513, 11739188, 16219802, 30289388, 32820046, 10837024, 19494260, 16713569, 16140393, 18988627, 15137944, 23331499
- Jag1 (Protein jagged-1): listed by Baccin 2020, Cain 2020, CellChatDB v2, CellTalkDB, ConnectomeDB2025, Ding 2016, LIANA mouse consensus, NicheNet v1, OmniPath ligrecextra, Skelly 2018, Yuzwa 2016; NOTCH signalling; cell-cell contact; stimulation; membrane ligand; curators' verdict: correct; PMID 22353464, 10551863, 7697721, 11006133, 32820046, 18292500, 23086448, 21071413, 16713569, 10958687, 16921404, 18495817, 18660822, 22363130, 22330899, 17537801, 18988627, 21820430, 15137944, 23331499
- Jag2 (Protein jagged-2): listed by Baccin 2020, Cain 2020, CellChatDB v2, CellTalkDB, ConnectomeDB2025, Ding 2016, LIANA mouse consensus, NicheNet v1, OmniPath ligrecextra, Skelly 2018, Yuzwa 2016; NOTCH signalling; cell-cell contact; stimulation; GrowthFactor; membrane ligand; curators' verdict: not expressed; PMID 22353464, 11006133, 16607638, 16141228, 32820046, 21071413, 9315665, 10958687, 16713569, 16921404, 21352254, 18988627, 22503540, 23331499
- Dlk1 (Protein delta homolog 1): listed by Baccin 2020, Cain 2020, CellChatDB v2, CellTalkDB, ConnectomeDB2025, Ding 2016, LIANA mouse consensus, NicheNet v1, Skelly 2018; NOTCH signalling; cell-cell contact; membrane ligand; curators' verdict: correct; PMID 22353464, 29383634, 21419176, 26791579
- Dll3 (Delta-like protein 3): listed by Cain 2020, CellChatDB v2, CellTalkDB, Ding 2016, LIANA mouse consensus, NicheNet v1, OmniPath ligrecextra, Skelly 2018; NOTCH signalling; cell-cell contact; stimulation; PMID 22353464, 21147753, 18676613, 10958687, 16921404, 23331499, 16140393, 29910816
- Dlk2 (Protein delta homolog 2): listed by Baccin 2020, Cain 2020, CellTalkDB, ConnectomeDB2025, LIANA mouse consensus, OmniPath ligrecextra, Skelly 2018; inhibition; membrane ligand; curators' verdict: not expressed; PMID 21419176
- Adam17 (Disintegrin and metalloproteinase domain-containing protein 17): listed by Cain 2020, CellTalkDB, LIANA mouse consensus, NicheNet v1, OmniPath ligrecextra, Skelly 2018; predicted; stimulation; PMID 19704010, 10882063, 9620803, 19601831, 19726682
- Mfap2 (Microfibrillar-associated protein 2): listed by Baccin 2020, Cain 2020, CellTalkDB, ConnectomeDB2025, LIANA mouse consensus, Skelly 2018; inferred from the human pair; secreted ligand; curators' verdict: correct; PMID 16492672, 18417156
- Mfap5 (Microfibrillar-associated protein 5): listed by Cain 2020, CellTalkDB, ConnectomeDB2025, LIANA mouse consensus, OmniPath ligrecextra, Skelly 2018; inferred from the human pair; stimulation; PMID 16492672, 23331499
- Psen1 (Presenilin-1): listed by Cain 2020, CellTalkDB, LIANA mouse consensus, NicheNet v1, OmniPath ligrecextra, Skelly 2018; predicted; stimulation; PMID 11518718, 11408475, 10077672, 30598546, 16713569, 10593990, 12374741, 10206645, 28351972
- Cntn1 (Contactin-1): listed by CellChatDB v2, ConnectomeDB2025, LIANA mouse consensus, NicheNet v1, OmniPath ligrecextra; CNTN signalling; cell-cell contact; predicted; stimulation; PMID 14567914, 16713569, 23331499
- Mfng (Beta-1,3-N-acetylglucosaminyltransferase manic fringe): listed by Cain 2020, CellTalkDB, LIANA mouse consensus, OmniPath ligrecextra, Skelly 2018; stimulation; PMID 12486116, 10935626, 16713569
- Rbp3 (Retinol-binding protein 3): listed by Baccin 2020, Cain 2020, CellTalkDB, LIANA mouse consensus, Skelly 2018; secreted ligand; curators' verdict: not expressed; PMID 11511084
- Ccn3 (CCN family member 3): listed by CellTalkDB, ConnectomeDB2025, OmniPath ligrecextra, Skelly 2018; stimulation; PMID 15906253, 12050162, 24308033, 16713569, 23331499
- App (Amyloid-beta precursor protein): listed by CellTalkDB, ConnectomeDB2025, NicheNet v1; inferred from the human pair; predicted; PMID 16515557, 16118793
- Cntn6 (Contactin-6): listed by CellTalkDB, ConnectomeDB2025, LIANA mouse consensus; inferred from the human pair; PMID 15082708
- Plxna1 (Plexin-A1): listed by Cain 2020, OmniPath ligrecextra, Yuzwa 2016; PMID 15906253, 16713569, 12050162
- Adam10 (Disintegrin and metalloproteinase domain-containing protein 10): listed by CellTalkDB, LIANA mouse consensus; PMID 19726682, 24842903, 19704010
- Comp (Cartilage oligomeric matrix protein): listed by CellTalkDB, ConnectomeDB2025; PMID 29981303
- Egfl7 (Epidermal growth factor-like protein 7): listed by CellTalkDB, ConnectomeDB2025; inferred from the human pair; PMID 22160377, 19503073
- Nov: listed by Baccin 2020, NicheNet v1; GrowthFactor; ecm ligand; curators' verdict: correct
- Thbs4 (Thrombospondin-4): listed by CellTalkDB, ConnectomeDB2025; PMID 23615612
- A0A0R4J0H3: listed by OmniPath ligrecextra; PMID 11511084
- Bmp4 (Bone morphogenetic protein 4): listed by NicheNet v1; predicted
- Copa (Coatomer subunit alpha): listed by NicheNet v1; predicted
- Ctnnb1 (Catenin beta-1): listed by Ding 2016
- Fgf2 (Fibroblast growth factor 2): listed by CellTalkDB; PMID 11466430
- Gzmb (Granzyme B(G,H)): listed by NicheNet v1; predicted
- Nid1 (Nidogen-1): listed by NicheNet v1; predicted
- Ntn1 (Netrin-1): listed by NicheNet v1; predicted
- Ntn3 (Netrin-3): listed by NicheNet v1; predicted
- Q925U3: listed by OmniPath ligrecextra; inhibition; PMID 21419176, 22353464, 16921404
- Q99PM0: listed by OmniPath ligrecextra; stimulation; PMID 16492672, 23331499
- Reln (Reelin): listed by CellTalkDB; PMID 18957219
- Tnf (Tumor necrosis factor): listed by LIANA mouse consensus
- Uba52 (Ubiquitin-ribosomal protein eL40 fusion protein): listed by OmniPath ligrecextra; PMID 17909182, 20823234, 25344755
- Ubg: listed by Cain 2020
- Wnt1 (Proto-oncogene Wnt-1): listed by NicheNet v1; predicted
- Wnt4 (Protein Wnt-4): listed by LIANA mouse consensus
- Wnt5a (Protein Wnt-5a): listed by CellTalkDB; PMID 30347193
- Ybx1 (Y-box-binding protein 1): listed by LIANA mouse consensus